Xylose isomerase (xylA, b3565, UniProt P00944); also called D-xylulose keto-isomerase

Organism: Escherichia coli K-12 MG1655
EC: 5.3.1.5
Location: Cytoplasm
General function: Involved in xylose isomerase activity
Specific function: D-xylose = D-xylulose

Reactions:
D-Glucose <=> D-Fructose (PMID 21988831)
alpha-D-Glucose <=> D-Fructose (R00878)
D-Xylose => D-Xylulose (PMID 22102590)
β-D-xylopyranose <=> L-Threo-2-pentulose

Metabolites:
alpha-D-Glucose; D-Fructose; D-Glucose; D-Xylose; D-Xylulose; L-Threo-2-pentulose

Gene Ontology:
Function: catalytic activity; intramolecular oxidoreductase activity; intramolecular oxidoreductase activity, interconverting aldoses and ketoses; isomerase activity; xylose isomerase activity
Process: carbohydrate metabolic process; metabolic process; primary metabolic process

References:
PMID 2405386, PMID 9278503, PMID 6325179, PMID 16738553, PMID 2132127, PMID 6320721, PMID 6327696, PMID 8041620